# Protein export - Homo sapiens (human)
KEGG pathway hsa03060
Organism: Homo sapiens (human) (Eukaryotes > Animals > Mammals > Primates)
Class: Genetic Information Processing > Folding, sorting and degradation

The protein export is the active transport of proteins from the cytoplasm to the exterior of the cell, or to the periplasmic compartment in Gram-negative bacteria. The sec dependent pathway is the general protein export system that transports newly synthesized proteins into or across the cell membrane. The translocation channel is formed from a conserved trimeric membrane protein complex, called the Sec61/SecY complex. The twin-arginine translocation (Tat) pathway is another protein transport system that transports folded proteins in bacteria, archaea, and chloroplasts. Many Tat systems comprise three functionally different membrane proteins, TatA, TatB, and TatC, but TatA and TatE seem to have overlapping functions, with TatA having by far the more important role.

Genes:
- SEC61B (10952): SEC61 translocon subunit beta [K09481]
- SEC63 (11231): SEC63 protein translocation regulator [K09540]
- UBL4B (164153): ubiquitin like 4B [K23388]
- IMMP1L (196294): inner mitochondrial membrane peptidase subunit 1 [K09647; EC 3.4.21.-]
- SEC11A (23478): SEC11 homolog A, signal peptidase complex subunit [K13280; EC 3.4.21.89]
- SEC61G (23480): SEC61 translocon subunit gamma [K07342]
- SPCS1 (28972): signal peptidase complex subunit 1 [K12946; EC 3.4.-.-]
- TMEM208 (29100): transmembrane protein 208 [K27164]
- SEC61A1 (29927): SEC61 translocon subunit alpha 1 [K10956]
- HSPA5 (3309): heat shock protein family A (Hsp70) member 5 [K09490; EC 5.6.1.10]
- GET3 (439): guided entry of tail-anchored proteins factor 3, ATPase [K01551; EC 7.3.2.7, 7.3.-.-]
- OXA1L (5018): OXA1L mitochondrial inner membrane insertase [K03217]
- GET4 (51608): guided entry of tail-anchored proteins factor 4 [K23387]
- SEC61A2 (55176): SEC61 translocon subunit alpha 2 [K10956]
- SRPRB (58477): SRP receptor subunit beta [K12272]
- SPCS3 (60559): signal peptidase complex subunit 3 [K12948; EC 3.4.-.-]
- SGTA (6449): small glutamine rich tetratricopeptide repeat co-chaperone alpha [K16365]
- SRP9 (6726): signal recognition particle 9 [K03109]
- SRP14 (6727): signal recognition particle 14 [K03104]
- SRP19 (6728): signal recognition particle 19 [K03105]
- SRP54 (6729): signal recognition particle 54 [K03106; EC 3.6.5.4]
- SRP68 (6730): signal recognition particle 68 [K03107]
- SRP72 (6731): signal recognition particle 72 [K03108]
- SRPRA (6734): SRP receptor subunit alpha [K13431]
- SEC62 (7095): SEC62 preprotein translocation factor [K12275]
- GET1 (7485): guided entry of tail-anchored proteins factor 1 [K22384]
- BAG6 (7917): BAG cochaperone 6 [K23390]
- UBL4A (8266): ubiquitin like 4A [K23388]
- IMMP2L (83943): inner mitochondrial membrane peptidase subunit 2 [K09648; EC 3.4.21.-]
- SEC11C (90701): SEC11 homolog C, signal peptidase complex subunit [K13280; EC 3.4.21.89]
- SPCS2 (9789): signal peptidase complex subunit 2 [K12947; EC 3.4.-.-]

References:
- Dalbey RE and Robinson C. Protein translocation into and across the bacterial plasma membrane and the plant thylakoid membrane. Trends Biochem Sci 24:17-22 (1999) doi:10.1016/S0968-0004(98)01333-4
- Berks BC et al. The Tat protein export pathway. Mol Microbiol 35:260-74 (2000) doi:10.1046/j.1365-2958.2000.01719.x
- Wexler M et al. TatD is a cytoplasmic protein with DNase activity. No requirement for TatD family proteins in sec-independent protein export. J Biol Chem 275:16717-22 (2000) doi:10.1074/jbc.M000800200
- Jongbloed JD et al. TatC is a specificity determinant for protein secretion via the twin-arginine translocation pathway. J Biol Chem 275:41350-7 (2000) doi:10.1074/jbc.M004887200
- Rapoport TA. Protein translocation across the eukaryotic endoplasmic reticulum and bacterial plasma membranes. Nature 450:663-9 (2007) doi:10.1038/nature06384
- Flower AM. The SecY translocation complex: convergence of genetics and structure. Trends Microbiol 15:203-10 (2007) doi:10.1016/j.tim.2007.03.001
- Osborne AR et al. Protein translocation by the Sec61/SecY channel. Annu Rev Cell Dev Biol 21:529-50 (2005) doi:10.1146/annurev.cellbio.21.012704.133214
- Paetzel M et al. Signal peptidases. Chem Rev 102:4549-80 (2002) doi:10.1021/cr010166y
- Paetzel M et al. The structure and mechanism of bacterial type I signal peptidases. A novel antibiotic target. Pharmacol Ther 87:27-49 (2000) doi:10.1016/S0163-7258(00)00064-4
- Ng SY et al. Archaeal signal peptidases. Microbiology 153:305-14 (2007) doi:10.1099/mic.0.2006/003087-0
- Desvaux M et al. Secretion and subcellular localizations of bacterial proteins: a semantic awareness issue. Trends Microbiol 17:139-45 (2009) doi:10.1016/j.tim.2009.01.004
- Nakatogawa H et al. Control of SecA and SecM translation by protein secretion. Curr Opin Microbiol 7:145-50 (2004) doi:10.1016/j.mib.2004.01.001
